Complex: FKBP1A-GLMN complex
Species: Homo sapiens
Database: CORUM
Synonyms: FKBP1A-FAP48 complex
Functions: regulation of immune response
Drugs: Using GST-pulldown experiments, it was shown that sirolimus (rapamycin) and tacrolimus (FK-506) inhibit the formation of the FKBP1A-GLMN complex (PMID: 8955134).
Cell line: yeast; in vitro
Purification: two hybrid; gst pull down
Reference: PMID 8955134

Subunits (2):
- GLMN (glomulin): Glomulin
- FKBP1A (FKBP prolyl isomerase 1A): Peptidyl-prolyl cis-trans isomerase FKBP1A
